Relations between molecules in a Homo sapiens pathway from PathBank.
Pathway Commons derived these pairs by rule from the database's reactions. Any PMIDs belong to those reactions, and may not test the pair.

- ATP is used to produce adenosine 5'-monophosphate, diphosphate(4-).

Genes (0): 
Small molecules (3): ATP; adenosine 5'-monophosphate; diphosphate(4-)

Pathway: Nevirapine Action Pathway